Glycocholic Acid
Mus musculus, Comparative Toxicogenomics Database, MeSH D006000

Interactions in context:
- IL10 gene mutant form results in decreased abundance of Glycocholic Acid (PMID 27580383)
- POR gene mutant form results in decreased abundance of Glycocholic Acid (PMID 25034404)

Effects on cell and tissue processes:
- [1-Naphthylisothiocyanate affects bile acid metabolic process] which results in decreased abundance of Glycocholic Acid, in Bile (PMID 37348807)
- [1-Naphthylisothiocyanate affects bile acid metabolic process] which results in increased abundance of Glycocholic Acid, in Liver (PMID 32579994, 37348807)
- [1-Naphthylisothiocyanate affects bile acid metabolic process] which results in increased abundance of Glycocholic Acid, in Plasma (PMID 37348807)
- [2,3,7,8-tetrachlorodibenzofuran results in increased bile acid metabolic process] which results in increased abundance of Glycocholic Acid, in Intestine, Small (PMID 25768209)
- [beta-hexachlorocyclohexane affects bile acid metabolic process] which results in increased abundance of Glycocholic Acid, in Gallbladder (PMID 28392238)
- [Dichlorodiphenyl Dichloroethylene affects bile acid metabolic process] which results in increased abundance of Glycocholic Acid, in Gallbladder (PMID 28392238)
- [procymidone affects bile acid metabolic process] which results in decreased abundance of Glycocholic Acid, in Serum (PMID 36764477)
- SEW2871 inhibits the reaction [[1-Naphthylisothiocyanate affects bile acid metabolic process] which results in increased abundance of Glycocholic Acid], in Liver (PMID 32579994)
- tectorigenin inhibits the reaction [[1-Naphthylisothiocyanate affects bile acid metabolic process] which results in increased abundance of Glycocholic Acid], in Plasma (PMID 37348807)
- tectorigenin inhibits the reaction [[1-Naphthylisothiocyanate affects bile acid metabolic process] which results in increased abundance of Glycocholic Acid], in Liver (PMID 37348807)
- [[Benzo(a)pyrene co-treated with 4-(N-methyl-N-nitrosamino)-1-(3-pyridyl)-1-butanone] affects metabolic process] which affects the abundance of Glycocholic Acid, in Feces (PMID 33939976)
- [Methamphetamine results in decreased regulation of bile acid metabolic process] which results in decreased abundance of Glycocholic Acid, in Cecum (PMID 35688268)
- obeticholic acid inhibits the reaction [[Methamphetamine results in decreased regulation of bile acid metabolic process] which results in decreased abundance of Glycocholic Acid], in Cecum (PMID 35688268)
- [furan affects xenobiotic metabolic process] which results in decreased abundance of Glycocholic Acid, in Liver (PMID 32251705)
- rhodioloside inhibits the reaction [[furan affects xenobiotic metabolic process] which results in decreased abundance of Glycocholic Acid], in Liver (PMID 32251705)
